Holliday junction resolvase RuvC crossover junction endodeoxyribonuclease RuvC (ruvC, PA0965)

Organism: Pseudomonas aeruginosa PAO1
Location: Cytoplasmic
General function: DNA repair, DNA recombination
Specific function: nucleic acid binding, crossover junction endodeoxyribonuclease activity, endodeoxyribonuclease activity

Reactions:
DNA-Combined-With-Exogenous-DNA + Water => Resolution-of-Recombinational-Junction

Gene Ontology:
Function: nucleic acid binding; crossover junction endodeoxyribonuclease activity; endodeoxyribonuclease activity
Process: DNA repair; DNA recombination